Causal activity model. Organism: Danio rerio.

1. activity of usp5 [direct assay: PMID 32407768]
   occurs in: cytoplasm [PMID 32407768]
   part of: negative regulation of viral genome replication [PMID 32407768]

Gene products: usp5

Model: enabled by usp5 Drer